Type: protein
Organism: Homo sapiens

Curated causal relations that act on it:
- CSNK2A1 (Casein kinase II subunit alpha) down-regulates the activity of [this protein] by phosphorylation at Ser19 (AGKGGAAsGSDSADK).
  Evidence (PMID 12860119; Homo sapiens, HeLa cell): As proved by MALDI-TOF mass spectrometry and MS/MS fragmentation, hPar14 is phosphorylated at Ser19 in vitro and in vivo. In human HeLa cells the protein is most likely modified by casein kinase 2 (CK2).  In contrast to wild-type hPar14, the in vitro DNA-binding affinity of the Glu19 mutant is strongly reduced, suggesting that only the dephosphorylated protein is the active DNA-binding form of hPar14 in the nucleus.

Regulated entity: PIN4
Identifier: Q9Y237
Protein name: Peptidyl-prolyl cis-trans isomerase NIMA-interacting 4